Organism: Arabidopsis thaliana
Source: AraCyc PMN 17

Reactions in order:
1. (S)-malate + NAD+ => pyruvate + CO2 + NADH (EC 1.1.1.38)
   no enzyme is linked to this step in the database
   follows step 10
2. pyruvate + coenzyme A + NAD+ => acetyl-CoA + CO2 + NADH (EC 1.2.1.104)
   no enzyme is linked to this step in the database
3. acetyl-CoA + H2O + oxaloacetate => citrate + coenzyme A + H+ (EC 2.3.3.3, 2.3.3.16, 2.3.3.1)
   enzyme: citrate (Re)-synthase, encoded by AT3G60100, AT2G11270
   enzyme: citrate synthase, encoded by AT3G58750; located in peroxisome
   enzyme: citrate synthase, encoded by AT2G42790; located in peroxisome; evidence: PMID 15923350. Note: Based on its peroxisomal localization and the phenotype of mutant plants, this protein is believed to function in fatty acid oxidation and not in the TCA cycle or glyoxylate metabolism [PMID 15923350].
   enzyme: Citrate synthase 1, peroxisomal, encoded by AT3G58740; evidence: PMID 15923350. Note: This protein is believed to reside in the peroxisome where it may participate in fatty acid oxidation rather than the TCA cycle or glyoxylate metabolism [PMID 15923350].
   enzyme: citrate synthase, encoded by AT2G44350; located in mitochondrion; evidence: PMID 2491664, 10427772, 15157177, 18210371. Note: The mitochondrial isoform of citrate synthase is an important enzyme in the TCA cycle. It can also play a role in producing citrate for extrusion from the roots where it can help to improve phosphate uptake [PMID 2491664, 10427772]. Following the original cloning of the cDNA for this gene [PMID 2491664], it was overexpressed in cultured Daucus carota (carrot) cells. Increased citrate synthase activity was observed in cells expressing the citrate synthase gene compared to wild-type cells and cells transformed with a vector control [PMID 10427772]. In these experiments, the specific activity of the Arabidopsis enzyme could not be measured separately from the endogenous carrot mitochondrial citrate synthase. But, in a cell culture expressing a high level of the Arabidopsis cDNA, the citrate synthase activity was 0.24 μmol (mg protein)-1 min^-1 compared to 0.12 μmol (mg protein)-1 min^-1 in the wild type cells [PMID 10427772]. Proteomic experiments in Arabidopsis have demonstrated that this enzyme localizes in the mitochondria as would be expected for a TCA cycle participant [PMID 10427772, 11743115, 14671022]. However there is some evidence that it is associated with the cell wall fraction [PMID 15157177] and could possibly be secreted [PMID 18210371]. This might have interesting implications for rhizosphere organic acid excretion and phosphate uptake.
   follows step 11
4. citrate <=> cis-aconitate + H2O (EC 4.2.1.3)
   enzyme: aconitase, encoded by ACO1 (AT4G35830); evidence: PMID 17013749. Note: ACO1 is an aconitase that can catalyze the conversion of citrate to D-threo-isocitrate through a cis-aconitate intermediate, based on the phenotype of reduced aconitase activity in an aco1 mutant [PMID 17013749]. ACO1 may participate in the TCA cycle and other primary metabolic pathways and it is believed to accumulate in the mitochondria and the cytosol [PMID 17013749]. Interestingly, ACO1 can specifically bind to the 5' UTR of CSD2, which encodes a superoxide dismutase, in vitro and can affect the levels of CSD2 transcript accumulation in vivo. Either through this mechanism or other undiscovered mechanisms, ACO1 appears to play a role in the response to oxidative stress in Arabidopsis thaliana [PMID 17013749].
   enzyme: aconitase, encoded by ACO3 (AT2G05710); evidence: PMID 17013749. Note: ACO3 is an aconitase that can catalyze the conversion of citrate to D-threo-isocitrate through a cis-aconitate intermediate, based on the phenotype of reduced aconitase activity in an aco3 mutant [PMID 17013749]. ACO3 may participate in the TCA cycle and other primary metabolic pathways and it is believed to accumulate in the mitochondria and the cytosol [PMID 17013749]. aco3 mutants have an elevated level of transcripts for CSD2, which encodes a superoxide dismutase, and show enhanced tolerance to oxidative stress. Interestingly, one member of the aconitase family, ACO1, was shown to specifically bind to the 5' UTR of CSD2 in vitro [PMID 17013749].
   enzyme: aconitase, encoded by ACO2 (AT4G26970); evidence: PMID 17013749. Note: ACO2 is an aconitase that can catalyze the conversion of citrate to D-threo-isocitrate through a cis-aconitate intermediate, based on the phenotype of reduced aconitase activity in an aco2 mutant [PMID 17013749]. ACO2 may participate in the TCA cycle and other primary metabolic pathways and it is believed to accumulate in the mitochondria and the cytosol [PMID 17013749]. aco2 mutants have an elevated level of transcripts for CSD2, which encodes a superoxide dismutase, and show enhanced tolerance to oxidative stress. Interestingly, one member of the aconitase family, ACO1, was shown to specifically bind to the 5' UTR of CSD2 in vitro [PMID 17013749].
5. cis-aconitate + H2O <=> D-threo-isocitrate (EC 4.2.1.3)
   enzyme: aconitase, encoded by ACO1 (AT4G35830); evidence: PMID 17013749. Note: ACO1 is an aconitase that can catalyze the conversion of citrate to D-threo-isocitrate through a cis-aconitate intermediate, based on the phenotype of reduced aconitase activity in an aco1 mutant [PMID 17013749]. ACO1 may participate in the TCA cycle and other primary metabolic pathways and it is believed to accumulate in the mitochondria and the cytosol [PMID 17013749]. Interestingly, ACO1 can specifically bind to the 5' UTR of CSD2, which encodes a superoxide dismutase, in vitro and can affect the levels of CSD2 transcript accumulation in vivo. Either through this mechanism or other undiscovered mechanisms, ACO1 appears to play a role in the response to oxidative stress in Arabidopsis thaliana [PMID 17013749].
   enzyme: aconitase, encoded by ACO3 (AT2G05710); evidence: PMID 17013749. Note: ACO3 is an aconitase that can catalyze the conversion of citrate to D-threo-isocitrate through a cis-aconitate intermediate, based on the phenotype of reduced aconitase activity in an aco3 mutant [PMID 17013749]. ACO3 may participate in the TCA cycle and other primary metabolic pathways and it is believed to accumulate in the mitochondria and the cytosol [PMID 17013749]. aco3 mutants have an elevated level of transcripts for CSD2, which encodes a superoxide dismutase, and show enhanced tolerance to oxidative stress. Interestingly, one member of the aconitase family, ACO1, was shown to specifically bind to the 5' UTR of CSD2 in vitro [PMID 17013749].
   enzyme: aconitase, encoded by ACO2 (AT4G26970); evidence: PMID 17013749. Note: ACO2 is an aconitase that can catalyze the conversion of citrate to D-threo-isocitrate through a cis-aconitate intermediate, based on the phenotype of reduced aconitase activity in an aco2 mutant [PMID 17013749]. ACO2 may participate in the TCA cycle and other primary metabolic pathways and it is believed to accumulate in the mitochondria and the cytosol [PMID 17013749]. aco2 mutants have an elevated level of transcripts for CSD2, which encodes a superoxide dismutase, and show enhanced tolerance to oxidative stress. Interestingly, one member of the aconitase family, ACO1, was shown to specifically bind to the 5' UTR of CSD2 in vitro [PMID 17013749].
6. NAD+ + D-threo-isocitrate => 2-oxoglutarate + NADH + CO2 (EC 1.1.1.286, 1.1.1.41)
   enzyme: NAD+-dependent isocitrate dehydrogenase, encoded by IDH-II (AT2G17130); located in mitochondrion. Note: The IDH-II gene is predicted to encode a regulatory subunit of the mitochondrially-localized NAD+-dependent isocitrate dehydrogenase [PMID 17468208, 14671022]. idhii mutants have reduced levels of NAD+-dependent isocitrate dehydrogenase activity [PMID 17468208]. In addition, IDH-II can functionally complement a yeast idh1 idh 2 NAD+-dependent isocitrate dehydrogenase mutant when co-expressed with an IDH catalytic subunit (IDH-V or IDH-VI) [PMID 16527867].
   enzyme: NAD+-dependent isocitrate dehydrogenase regulatory subunit, encoded by IDH-I (AT4G35260); located in mitochondrion; evidence: PMID 17468208. Note: The IDH-I gene is predicted to encode a regulatory subunit of the mitochondrially-localized NAD+-dependent isocitrate lyase [PMID 17468208, 14671022]. idhi mutants have reduced levels of NAD+-dependent isocitrate lyase activity [PMID 17468208].
   enzyme: NAD+-dependent isocitrate dehydrogenase regulatory subunit, encoded by IDH-III (AT4G35650); located in mitochondrion; evidence: PMID 16527867. Note: The IDH-III gene encodes a regulatory subunit of the mitochondrially-localized NAD+-dependent isocitrate lyase based on its ability to functionally complement a mutation in the IDH1 gene from S.cerevisiae [PMID 16527867, 14671022]. Although IDH-III, IDH-I, and IDH-II are all believed to act as regulatory subunits of the NAD+-dependent isocitrate lyase, IDH-III appears to have the most restricted expression pattern and is found primarily in the pollen [PMID 16527867].
   enzyme: NAD+-dependent isocitrate dehydrogenase regulatory subunit, encoded by IDH-II (AT2G17130); located in mitochondrion. Note: The IDH-II gene is predicted to encode a regulatory subunit of the mitochondrially-localized NAD+-dependent isocitrate dehydrogenase [PMID 17468208, 14671022]. idhii mutants have reduced levels of NAD+-dependent isocitrate dehydrogenase activity [PMID 17468208]. In addition, IDH-II can functionally complement a yeast idh1 idh 2 NAD+-dependent isocitrate dehydrogenase mutant when co-expressed with an IDH catalytic subunit (IDH-V or IDH-VI) [PMID 16527867].
   enzyme: NAD+-dependent isocitrate dehydrogenase catalytic subunit, encoded by IDH-V (AT5G03290); located in mitochondrion. Note: The IDH-V gene is predicted to encode a catalytic subunit of the mitochondrially-localized NAD+-dependent isocitrate dehydrogenase [PMID 17468208, 14671022]. idhv mutants have reduced levels of NAD+-dependent isocitrate dehydrogenase activity [PMID 17468208]. In addition, IDH-V can functionally complement a yeast idh1 idh 2 NAD+-dependent isocitrate dehydrogenase mutant when co-expressed with an IDH regulatory subunit (IDH-I, IDH-II, or IDH-III) [PMID 16527867].
   enzyme: NAD+-dependent isocitrate dehydrogenase catalytic subunit, encoded by IDH-VI (AT3G09810); located in mitochondrion; evidence: PMID 16527867. Note: The IDH-VI gene is predicted to encode a catalytic subunit of the mitochondrially-localized NAD+-dependent isocitrate lyase [PMID 17468208, 14671022, 16527867]. Its ability to functionally complement an idh1 idh2 double mutant from S.cerevisiae when co-expressed with any of the regulatory subunits (IDH-I, IDH-II, or IDH-III) supports this enzymatic function for IDH-VI [PMID 16527867].
   enzyme: isocitrate--homoisocitrate dehydrogenase, encoded by AT1G32480
7. 2-oxoglutarate + coenzyme A + NAD+ => succinyl-CoA + CO2 + NADH (EC 1.2.1.105)
   no enzyme is linked to this step in the database
8. succinyl-CoA + ADP + phosphate <=> succinate + coenzyme A + ATP (EC 6.2.1.5)
   enzyme: succinate--CoA ligase (ADP-forming), encoded by AT5G08300, AT2G20420, AT5G23250
9. a ubiquinone + succinate [in] => an ubiquinol + fumarate [in] (EC 1.3.5.1)
   enzyme: succinate dehydrogenase (ubiquinone), encoded by SDH2-3 (AT5G65165), SDH2-1 (AT3G27380)
   enzyme: succinate dehydrogenase (ubiquinone), encoded by SDH4 (AT2G46505); evidence: PMID 15604729, 12374303
   enzyme: succinate dehydrogenase, encoded by SDH3-1 (AT5G09600); evidence: PMID 15604729. Note: This is predicted to encode subunit 3-1 of the mitochondrial complex II that plays a role in the respiratory chain. This subunit may contribute to the succinate dehydrogenase activity of the complex when it is part of it [PMID 15604729]
   enzyme: succinate:ubiquinone oxidoreductase, encoded by SDH8 (AT2G46390.1); activated by ATP, an ubiquinol; inhibited by oxaloacetate, thenoyl trifluoro acetone
   enzyme: succinate dehydrogenase, encoded by SDH3-2 (AT4G32210), SDH1-2 (AT2G18450)
10. fumarate + H2O <=> (S)-malate (EC 4.2.1.2)
   enzyme: fumarase, encoded by FUM2 (AT5G50950); evidence: PMID 20202172. Note: FUM2 is one of two fumarase enzymes present in Arabidopsis thaliana col. While FUM1 localizes to the mitochondria, FUM2 appears to be a cytosolic form of the enzyme [PMID 20202172]. FUM2 appears to be required for the formation of fumarate from malate in Arabidopsis leaves. A role for FUM2 in nitrogen assimilation in the light is suggested by the shift from N-containing amino acids to N-free organic acids in fum2 mutants [PMID 20202172]. However, FUM2 does not appear to be required for lipid metabolism and growth in seedlings [PMID 20202172]. The phenotype of reduced fumarate and increased (S)-malate in fum2 mutants suggests that FUM2 primarily catalyzes malate dehydration during the day, however, further enzymatic characterization will be required to establish whether FUM2 also catalyzes the reverse reaction, and, if so, under what conditions [PMID 20202172].
   enzyme: fumarate hydratase, encoded by AT2G47510
11. (S)-malate + NAD+ <=> oxaloacetate + NADH + H+ (EC 1.1.1.37)
   enzyme: (S)-malate dehydrogenase (NAD(+), oxaloacetate-forming), encoded by AT3G53910, AT5G43330
   enzyme: Malate dehydrogenase 1, cytoplasmic, encoded by c-NAD-MDH1 (AT1G04410); evidence: PMID 15923328
   enzyme: malate dehydrogenase, encoded by PMDH2 (AT5G09660); located in peroxisome; evidence: PMID 17376163. Note: The cDNA encoding a peroxisomal malate dehydrogenase (PMDH2) was identified and characterized in Arabidopsis thaliana. It could be demonstrated that the enzyme is involved in fatty acid β-oxidation through providing NAD to the enzymatic conversion of fatty acyl CoA to acetyl CoA. The enzyme does not participate directly in the glyoxylate cycle as previously discussed [PMID 17376163].
   enzyme: malate dehydrogenase (NAD), encoded by pNAD-MDH (AT3G47520); located in chloroplast; evidence: PMID 9774405. Note: The protein encoded by the Arabidopsis thaliana MDH gene was expressed in E. coli. Crude extracts were shown to have malate dehydrogenase activity [PMID 9774405]. The protein was shown to be found in chloroplasts [PMID 9774405].
   enzyme: malate dehydrogenase, encoded by pNAD-MDH (AT3G47520); located in chloroplast; evidence: PMID 9774405. Note: The protein encoded by the Arabidopsis thaliana MDH gene was expressed in E. coli. Crude extracts were shown to have malate dehydrogenase activity [PMID 9774405]. The protein was shown to be found in chloroplasts [PMID 9774405].
   enzyme: malate dehydrogenase, encoded by mMDH2 (AT3G15020); located in mitochondrion; evidence: PMID 20876337. Note: mMDH2 is one of two mitochondrial malate dehydrogenases in Arabidopsis thaliana. Although an mdh2-1 mutant does not have an obviously aberrant phenotype, an mmdh1-2 mmdh2-1 double mutant has lower levels of leaf malate dehydrogenase activity (40% reduction) compared to an mmdh1-2 mutant (30% reduction), suggesting that both mMDH1 and mMDH2 are active malate dehydrogenases in Arabidopsis [PMID 20876337]. The larger contribution of mMDH1 to the malate dehydrogenase activity is consistent with it being the major isoform found in mitochondria according to proteomic analyses [PMID 18385124, 11743115]. The exclusive mitochondrial localization of these two MDH family members is further supported by the observation thatmmdh1-2 mmdh2-1 double mutants have no detectable mitochondrial malate dehydrogenase activity [PMID 20876337]. They have several other abnormalities, such as slow growth, reduced mitochondrial oxidation, and reduced net carbon dioxide assimilation [PMID 20876337]. Some aspects of the mmdh1-2 mmdh2-1 double mutant's phenotype indicate that the mMDHs in Arabidopsis may act primarily on OAA to promote malate formation in vivo[PMID 20876337].
   enzyme: Malate dehydrogenase 3, cytoplasmic, encoded by c-NAD-MDH3 (AT5G56720); evidence: PMID 15923328, 18820081
   enzyme: malate dehydrogenase, encoded by mMDH1 (AT1G53240); located in mitochondrion; evidence: PMID 20876337. Note: mMDH1 is one of two mitochondrial malate dehydrogenases in Arabidopsis thaliana, based on a mutant analysis that shows a 30% reduction in total leaf malate dehydrogenase activity in mmdh1-2 mutants. In addition, an mmdh1-2 mmdh2-1 double mutant has 40% lower levels of leaf malate dehydrogenase activity suggesting that both mMDH1 and mMDH2 are active malate dehydrogenases in Arabidopsis [PMID 20876337]. The larger contribution of mMDH1 to the malate dehydrogenase activity is consistent with it being the major isoform found in mitochondria according to proteomic analyses [PMID 18385124, 11743115]. The activity of this enzyme was additionally demonstrated when reintroduction of 35S:mMDH1 into the double mutant restored whole leaf malate dehydrogenase activity [PMID 20876337]. The exclusive mitochondrial localization of these two MDH family members is further supported by the observation thatmmdh1-2 mmdh2-1 double mutants have no detectable mitochondrial malate dehydrogenase activity [PMID 20876337]. They have several other abnormalities, such as slow growth, reduced mitochondrial oxidation, and reduced net carbon dioxide assimilation [PMID 20876337]. Some aspects of the mmdh1-2 mmdh2-1 double mutant's phenotype indicate that the mMDHs in Arabidopsis may act primarily on OAA to promote malate formation in vivo[PMID 20876337].
   enzyme: malate dehydrogenase, encoded by PMDH1 (AT2G22780); located in peroxisome; evidence: PMID 17376163. Note: The cDNA encoding a peroxisomal malate dehydrogenase (PMDH1) was identified and characterized in Arabidopsis thaliana. It could be demonstrated that the enzyme is involved in fatty acid β-oxidation through providing NAD to the enzymatic conversion of fatty acyl CoA to acetyl CoA. The enzyme does not participate directly in the glyoxylate cycle as previously discussed [PMID 17376163].

Genes (49): CSY5, CSY2, AT2G11270, CSY3, CSY1, ATCS, ACO1, ACO3, ACO2, IDH2, IDH1, IDH-III, IDH-V, IDH-VI, IDH-IV, AT5G08300, AT2G20420, AT5G23250, SDH2-3, SDH4, SDH2-1, SDH3-1, SDH8, SDH3-2, SDH1-2, FUM2, FUM1, AT3G53910, c-NAD-MDH2, c-NAD-MDH1, PMDH2, MDH, mMDH2, c-NAD-MDH3, mMDH1, PMDH1, AT5G54950, SDH7, SDH6, SDH5, SDH2-2, SDH1-1, AT4G32208, NAD-ME2, NAD-ME1, AT1G52680, UNE15, cMDH, cyMDH

Pathway name: TCA cycle variation V (plant)

Identifier: PWYQT-4481
Pathway class: TCA cycle
Linked pathways: pyruvate -> glycolysis IV
References: PMID 20133948, 16659908, 7294802, 18223148, 20528775, 4337262, 4318476, 15134745, 2198251

Summary:
General Background The TCA pathway is a catabolic pathway of aerobic respiration. It generates energy and reducing power. Respiration is an ATP-generating process in which compounds act as electron donors through a chain of electron transfer to electron acceptors. Aerobic respiration uses oxygen as the final acceptor. Anaerobic respiration uses several organic compounds as acceptors such as fumarate, nitrate and hydrogen. During the chain of electron transfer, protons (H+) are transported outside the cytoplasmic membrane, generating a proton motive force (PMF). Upon passage of protons back into the cytoplasm, the PMF energy is captured as ATP, catalyzed by a multisubunit ATPase [PMID 15134745]. About This Pathway One of the main differences between the eukaryotic TCA cycles (including the one described in this pathway) and the prokaryotic TCA cycle I (prokaryotic) is that the later contains an alternative route between (S)-malate and oxaloacetate, catalyzed by the enzyme malate:quinone oxidoreductase (EC 1.1.99.16). That enzyme is found in some bacteria, but is absence from most eukaryotes, in which the reaction is catalyzed only by the mitochondrial malate dehydrogenase (EC 1.1.1.37). Another difference concerns the enzyme isocitrate dehydrogenase. Prokaryotes possess only an isocitrate dehydrogenase (NADP-dependent) form, which supports both respiration via the TCA cycle and glutamate biosynthesis for anabolic reactions. Eukaryotes, on the other hand, have two types of the enzyme - NADP-dependent forms (EC 1.1.1.42) and NAD-dependent forms (EC 1.1.1.41). It has been shown that the NADP-dependent enzymes are involved primarily in glutamate biosynthesis, while the NAD-dependent enzymes are involved in respiration [PMID 2198251]. This pathway has an additional reaction which distinguishes it from the standard eukaryotic TCA cycle. In the other eukaryotic pathway, and also shown here, (S)-malate can cycle through the pathway first by being transformed into oxaloacetate and then citrate through the activities of malate dehydrogenase and citrate synthase. The acetyl-CoA that is used by citrate synthase is typically assumed to be derived from pyruvate that comes from glycolysis. However, in this pathway variant, the NAD-dependent malic enzymes provide an alternative source of pyruvate via oxidative decarboxylation of (S)-malate [PMID 18223148, 20528775, 7294802]. The (S)-malate is shown here as being derived from the TCA cycle, however, it can also enter the pathway from vacuolar (S)-malate reserves [PMID 18223148, 20528775]. Experiments in corn suggest that this alternative source of TCA intermediates may be especially important under conditions of high energy demand when pyruvate transport is limiting. Under these circumstances, malate can be rapidly transported into the mitochondria and can replenish pyruvate supplies [PMID 16659908]. In animal mitochondria, exogenous malate is not readily oxidized [PMID 7294802].
